CAPZA2-TUBB6 complex
Homo sapiens, CORUM

CAPZA2, a member of an F-actin capping complex, encodes the alpha2 subunit of CAPZA, which is vital for actin polymerization and depolymerization in humans (PMID: 38374166, 32338762). Beta-tubulin isotype TUBB6 controls both microtubule and actin dynamics in osteoclasts and is therefore key for cytoskeleton organization in osteoclasts and bone resorption (PMID: 34869381). TUBB6 was found to interact with CAPZA2 (PMID: 26496610).

Functions: cytoskeleton organization; actin polymerization or depolymerization; F-actin capping protein complex; beta-tubulin binding
Disease: Variants in CAPZA2, a member of an F-actin capping complex, cause intellectual disability and developmental delay (PMID: 32338762). Heterozygous CAPZA2 mutations cause global developmental delay, hypotonia with epilepsy (PMID: 38374166).
Cell line: HeLa cells
Purification: western blot; fluorescence microscopy; Identification by mass spectrometry
Reference: PMID 26496610

Subunits (2):
- TUBB6 (tubulin beta 6 class V): Tubulin beta-6 chain
- CAPZA2 (capping actin protein of muscle Z-line subunit alpha 2): F-actin-capping protein subunit alpha-2
